USP17L11 (Homo sapiens): relations recorded in Comparative Toxicogenomics Database

USP17L11 is affected by methylisothiazolinone [PMID 31629900].